ZC3H8: pathway-derived functional interactions
Reactome functional interaction network. Organism: Homo sapiens.

ZC3H8 is acted on by [activation] PCF11, SSU72, SUPT4H1, SUPT5H.
ZC3H8 is acted on by [catalysis, same complex, shared input] CCNK, CCNT1, CCNT2, CDK7, CDK9, GTF2A1, GTF2A2, GTF2B, GTF2E1, GTF2E2, GTF2F1, GTF2F2, POLR2A, POLR2B, POLR2C, POLR2D, POLR2E, POLR2F, POLR2G, POLR2H, POLR2I, POLR2J, POLR2K, POLR2L, POU2F1, POU2F2, RPAP2, RPRD1A, RPRD1B, RPRD2, SNAPC1, SNAPC2, SNAPC3, SNAPC4, SNAPC5, SP1, TAF11, TAF13, TAF5, TAF6, TAF8, TAF9, TBP, ZNF143.
ZC3H8 is functionally linked, without direction, to [same complex, shared input] INTS1, INTS10, INTS11, INTS12, INTS13, INTS14, INTS2, INTS3, INTS4, INTS5, INTS6, INTS7, INTS8, INTS9, NABP1, NABP2, NCBP1, NCBP2, PHAX, SRRT.
ZC3H8 is functionally linked, without direction, to [same complex] ELL, ELL2, ELL3, ICE1, ICE2.